Signed signalling graph, receptors to effectors. Organism: Homo sapiens.

D-fructose activates (+) PIK3R5
PIK3R5 (any of PIK3R5, PIK3CA, PIK3CB, PIK3CD, PIK3CG, PIK3R1, PIK3R2, PIK3R3) activates (+) 1-phosphatidyl-1D-myo-inositol 3,4,5-trisphosphate
1-phosphatidyl-1D-myo-inositol 3,4,5-trisphosphate activates (+) AKT3
AKT3 (any of AKT3, AKT1, AKT2) activates (+) SLC2A5
SLC2A5 activates (+) Sugar transport
TAS1R2 TAS1R3 activates (+) GNAT3
GNAT3 activates (+) PLCB2
PLCB2 activates (+) diglyceride
diglyceride activates (+) PRKCB
PRKCB activates (+) SLC2A2
SLC2A2 activates (+) Sugar transport

Genes (18): AKT1, AKT2, AKT3, GNAT3, PIK3CA, PIK3CB, PIK3CD, PIK3CG, PIK3R1, PIK3R2, PIK3R3, PIK3R5, PLCB2, PRKCB, SLC2A2, SLC2A5, TAS1R2, TAS1R3

Pathway: Carbohydrate digestion and absorption